EC 1.8.1.7: glutathione-disulfide reductase (BRENDA) (part 1 of 17)
Reaction: 2 glutathione +
Synonyms: EC 1.6.4.2, GLR, glutahione reductase, glutathione disulfide reductase, glutathione reductase, glutathione reductase (NADPH), glutathione reductase 3, glutathione reductase Glr1, glutathione S-reductase, glutathione: NADP(+) oxidoreductase, glutathione: NADP+ oxidoreductase, glutathione:NADP+ oxidoreductase, Gor, GOR1, GOR2, GR, GR1, GR2, Gr3, GRase, GRase-1, GRd, GSH reductase, Gsr, GSSG reductase, hGR, HvGR1, HvGR2, multifunctional thioredoxin-glutathione reductase, NADPH-glutathione reductase, NADPH-GSSG reductase, NADPH-reduced GR, NADPH: oxidized glutathione oxidoreductase, NADPH:oxidized glutathione oxidoreductase, NADPH:oxidized-glutathione oxidoreductase, OBP29, PfGR, reductase, glutathione, TaGR1, TaGR2, TGR, thioredoxin glutathione reductase, thioredoxin/glutathione reductase
BRENDA pathways: glutathione metabolism
KEGG pathways: Glutathione metabolism
MetaCyc pathways: glutathione-peroxide redox reactions

Protein:
- Plasmodium falciparum, Homo sapiens, Saccharomyces cerevisiae, Allochromatium vinosum, Bos taurus, Escherichia coli, Litomosoides carinii, Meriones unguiculatus, Mus musculus, Oryctolagus cuniculus, Penicillium chrysogenum, Plasmodium vinckei, Rattus norvegicus, Scombridae, Sus scrofa, Achromobacter starkeyi, Ovis aries, Phycomyces blakesleeanus, Triticum aestivum, Escherichia coli S33, Acidithiobacillus thiooxidans, Hemicentrotus pulcherrimus, Rhodospirillum rubrum, Equus caballus, Chlamydomonas reinhardtii, Gallus gallus, Pisum sativum, Schizosaccharomyces pombe, Oncorhynchus mykiss, Schistosoma mansoni, Riccia fluitans, Kluyveromyces lactis, Kluyveromyces lactis NRRL-Y1140, Ipomoea batatas, Cyprinus carpio, Amphiprora kufferathii, Colwellia sp., Colwellia sp. MH2, Pibocella sp., Pibocella sp. MH3, Sulfitobacter sp., Sulfitobacter sp. MH1, Pteris ensiformis, Arabidopsis thaliana, Phaeodactylum tricornutum, Chlorocebus aethiops, Plasmodium falciparum FcB1, Camelus dromedarius, Setaria cervi, Acorus calamus, Arachis hypogaea, Beta vulgaris, Cajanus cajan, Citrullus lanatus, Citrus trifoliata, Cucumis melo, Cucumis sativus, Glycine max, Nicotiana tabacum, no activity in Drosophila melanogaster, no activity in Trypanosoma sp., Oryza sativa, Spinacia oleracea, Vigna radiata var. radiata, Zea mays, Phragmites australis, Arabidopsis thaliana Columbia, Colwellia psychrerythraea, Lithobates sylvaticus, Saccharomyces cerevisiae BY4742, Planiliza haematocheilus, Sphingomonas sp., Psychrobacter sp. ANT206 [Krauth-Siegel 1996, Williams 1976, Schirmer 1989, Williams 1971, Carlberg 1985a, Moroff 1978, Ruiz-Herrera 1968, Schulz 1978, Scrutton 1987, Acan 1989, Wong 1988, Montero 1988, Boggaram 1979, Boggaram 1978, Harding 1973, Worthington 1974, Worthington 1976, Worthington 1975, Nakashima 1976, Krohne-Ehrich 1971, Untucht-Grau 1981, Krauth-Siegel 1985, Zanetti 1979, Zanetti 1986, Malaisse 1985]
- further papers [Mata 1984, Ermler 1991, Carlberg 1981a, Le Trang 1983, Lopez-Barea 1979, Tano 1976, Mannervik 1976, Carlberg 1975, Chung 1975, Ii 1974, Boll 1969, Garcia-Alfonso 1993, Bohme 2000, Cunningham 1994, Nordhoff 1997, Levron 2000, Takeda 1993, Pandey 1997, Francescutti 1996, Iio 1993, Krauth-Siegel 1989, Gallwitz 1999, Carlberg 1985b, Erat 2005a, Landino 2004]
- further papers [Bjoerkhem-Bergman 2002, Williams 2004, Knapp 2004, Fujii 2002, Savvides 2002, Erat 2005b, Dringen 2002, Chew 2003, Erat 2003, Henderson 1991, Rice 2005, Pivetta 2006, Rachdan 2005, Erat 2006, Erat 2007, Witte 2005, Sahoo 2006, Bauer 2006, Deponte 2005, Romero-Puertas 2006, Yannarelli 2007, Yang 2006, Nagy 2007, Tekman 2008, Yan 2007]
- further papers [Koosz 2008, Scott 2008, Tandogan 2007, Bulbul 2008, Prasad 2008, Friebolin 2008, Ulusu 2007, Morin 2008, Angelucci 2008, Gunaratnam 2008, Lalaouni 2007, Arning 2008, Burritt 2008, Park 2009, Sentuerk 2008, Sentuerk 2009, Cardoso 2008, Tarrio 2008, Chen 2009, Senturk 2008, Senturk 2009, Abd Ellah 2008, Franco 2008, Rousar 2010, Hünken 2008]
- further papers [Kertulis-Tartar 2009, Marty 2009, Tandogan 2010a, Arias 2010, Zhao 2009a, Grellier 2010, Li 2010, Zhao 2009b, Tandogan 2010b, Liu 2009, Can 2010, Tandogan 2011, Al-Senaidy 2010, Yan 2013, Karaman 2012, Ekinci 2013, Kedrowski 2014, Arora 2013, Yadav 2013, Gill 2013, Tandogan 2010c, Zhang 2015, Garnik 2016, Murakami 2014, Parrilha 2014]
- further papers [Ji 2015, Adem 2016, Dawson 2017, Couto 2013, Horn 2018, Harasgama 2020, VuThi 2019, Wang 2020]
- 2 charge- and mass-separable isoforms in chloroplasts and cytosol; Triticum aestivum [Lascano 2001]
- 2 isozymes; Chlamydomonas reinhardtii [Serrano 1993]
- 7-week-old Wistar rats; Rattus norvegicus [Nagaoka 2004]
- Chinese brake fern; Pteris vittata [Kertulis-Tartar 2009]
- L. cv. Chinese spring; Triticum aestivum [Bashir 2007]
- L. cv. Gladiator; Spinacia oleracea [Erat 2008]
- L. cv. Nipponbare; Oryza sativa [Bashir 2007]
- PCC 7120, cyanobacterium; Anabaena sp. [Jiang 1999, Danielson 1999]
- Trachemys scripta elegans; Trachemys scripta [Willmore 2007]
- Wistar; Rattus norvegicus, Rattus norvegicus Wistar [Bishop 2007]

References:
[Krauth-Siegel 1996] Krauth-Siegel, R.L.; Mueller, J.G.; Lottspeich, F.; Schirmer, R.H. Glutathione reductase and glutamate dehydrogenase of Plasmodium falciparum, the causative agent of tropical malaria (1996), Eur. J. Biochem., 235, 345-350.
[Williams 1976] Williams, C.H. Flavin-containing dehydrogenases (1976), The Enzymes, 3rd Ed. (Boyer, P. D. , ed. ), 13, 89-173.
[Schirmer 1989] Schirmer, R.H.; Krauth-Siegel, R.L.; Schulz, G.E. Glutathione reductase (1989), Coenzymes and cofactors, Glutathione, Chem. Biochem. Med. Aspects Pt. A (Dolphin D, Poulson R, Avromonic O, eds. ) John Wiley & Sons, New York, 3, 553-596.
[Williams 1971] Williams, C.H.; Arscott, L.D. Glutathione reductase (Escherichia coli) (1971), Methods Enzymol., 17, 503-509.
[Carlberg 1985a] Carlberg, I.; Mannervik, B. Glutathione reductase (1985), Methods Enzymol., 113, 484-490.
[Moroff 1978] Moroff, G.; Kosow, D.P. Characterization of human platelet glutathione reductase (1978), Biochim. Biophys. Acta, 527, 327-336.
[Ruiz-Herrera 1968] Ruiz-Herrera, J.; Amezcua-Ortega, R.; Trujillo, A. Purification and properties of a disulfide reductase obtained from Achromobacter starkeyi (1968), J. Biol. Chem., 243, 4083-4088.
[Schulz 1978] Schulz, G.E.; Schirmer, R.H.; Pai, E.F. The three-diemensional structure of glutathione reductase and its substrate complexes at 0.3 nm resolution (1978), Flavins and Flavoproteins (Proc. Int. Symp. , 6th, Meeting, Yagi, K. , Yamano, T. , eds. ), , 557-567.
[Scrutton 1987] Scrutton, N.S.; Berry, A.; Perham, R.N. Purification and characterization of glutathione reductase encoded by a cloned and over-expressed gene in Escherichia coli (1987), Biochem. J., 245, 875-880.
[Acan 1989] Acan, N.L.; Tezcan, E.F. Sheep brain glutathione reductase: purification and general properties (1989), FEBS Lett., 250, 72-74.
[Wong 1988] Wong, K.K.; Vanoni, M.A.; Blanchard, J.S. Glutathione reductase: solvent equilibrium and kinetic isotope effects (1988), Biochemistry, 27, 7091-7096.
[Montero 1988] Montero, S.; De Arriaga, D.; Soler, J. Purification and characterization of glutathione reductase from mycelium of Phycomyces blakesleeanus (1988), Biochim. Biophys. Acta, 952, 56-66.
[Boggaram 1979] Boggaram, V.; Brobjer, T.; Larson, K.; Mannervik, B. Purification of glutathione reductase from porcine erythrocytes by the use of affinity chromatography on 2,5-ADP-Sepharose 4B and crystallization of the enzyme (1979), Anal. Biochem., 98, 335-340.
[Boggaram 1978] Boggaram, V.; Larson, K.; Mannervik, B. Characterization of glutathione reductase from porcine erythrocytes (1978), Biochim. Biophys. Acta, 527, 337-347.
[Harding 1973] Harding, J.J. Affinity chromatography in the purification of glutathione reductase (1973), J. Chromatogr., 77, 191-199.
[Worthington 1974] Worthington, D.J.; Rosemeyer, M.A. Human glutathione reductase: purification of the crystalline enzyme from erythrocytes (1974), Eur. J. Biochem., 48, 167-177.
[Worthington 1976] Worthington, D.J.; Rosemeyer, M.A. Glutathione reductase from human erythrocytes. Catalytic properties and aggregation (1976), Eur. J. Biochem., 67, 231-238.
[Worthington 1975] Worthington, D.J.; Rosemeyer, M.A. Glutathione reductase from human erythrocytes. Molecular weight, subunit composition and aggregation properties (1975), Eur. J. Biochem., 60, 459-466.
[Nakashima 1976] Nakashima, K.; Miwa, S.; Yamauchi, K. Human erythrocyte glutathione reductase. I. Purification and properties (1976), Biochim. Biophys. Acta, 445, 309-323.
[Krohne-Ehrich 1971] Krohne-Ehrich, G.; Schirmer, R.H.; Untucht-Grau, R. Glutathione reductase from human erythrocytes (1971), Eur. J. Biochem., 80, 65-71.
[Untucht-Grau 1981] Untucht-Grau, R.; Schirmer, R.H.; Schirmer, I.; Krauth-Siegel, R.L. Glutathione reductase from human erythrocytes: amino-acid sequence of the structurally known FAD-binding domain (1981), Eur. J. Biochem., 120, 407-419.
[Krauth-Siegel 1985] Krauth-Siegel, R.L.; Schirmer, R.H.; Ghisla, S. FAD analogues as prosthetic groups of human glutathione reductase. Properties of the modified enzyme species and comparisons with the active site structure (1985), Eur. J. Biochem., 148, 335-344.
[Zanetti 1979] Zanetti, G. Rabbit liver glutathione reductase. Purification and properties (1979), Arch. Biochem. Biophys., 198, 241-246.
[Zanetti 1986] Zanetti, G.; Beretta, C.; Malandra, D. Properties of rabbit liver glutathione reductase reconstituted with FAD analogs (1986), Arch. Biochem. Biophys., 244, 831-837.
[Malaisse 1985] Malaisse, W.J.; Dufrane, S.P.; Mathias, P.C.F.; Carpinelli, A.R.; Malaisse-Lagae, F.; Garcia-Morales, P.; Valverde, I.; Sener, A. The coupling of metabolic to secretory events in pancreatic islets. The possible role of glutathione reductase (1985), Biochim. Biophys. Acta, 844, 256-264.
[Mata 1984] Mata, A.M.; Pinto, M.C. Purification by affinity chromatography of glutathione reductase (EC 1.6.4.2) from Escherichia coli and characterization of such enzyme (1984), Z. Naturforsch. C, 39, 908-915.
[Ermler 1991] Ermler, U.; Schulz, G.E. The three-dimensional structure of glutathione reductase from Escherichia coli at 3.0 A resolution (1991), Proteins Struct. Funct. Genet., 9, 174-179.
[Carlberg 1981a] Carlberg, I.; Altmejd, B.; Mannervik, B. Purification and immunological studies of glutathione reductase from rat liver. Evidence for an antigenic determinant at the nucleotide-binding domain of the enzyme (1981), Biochim. Biophys. Acta, 677, 146-152.
[Le Trang 1983] Le Trang, N.; Bhargava, K.K.; Cerami, A. Purification of glutathione reductase from gerbil liver in two steps (1983), Anal. Biochem., 133, 94-99.
[Lopez-Barea 1979] Lopez-Barea, J.; Lee, C.Y. Mouse-liver glutathione reductase. Purification, kinetics, and regulation (1979), Eur. J. Biochem., 98, 487-499.
[Tano 1976] Tano, T.; Ishii, K.; Sugio, T.; Imai, K. A NADPH:glutathione oxidoreductase isolated from Thiobacillus thiooxidans (1976), Agric. Biol. Chem., 40, 1879-1880.
[Mannervik 1976] Mannervik, B.; Jacobsson, K.; Boggaram, V. Purification of glutathione reductase from erythrocytes by the use of affinity chromatography on 2, 5-ADP-Sepharose 4-B (1976), FEBS Lett., 66, 221-224.
[Carlberg 1975] Carlberg, I.; Mannervik, B. Purification and characterization of the flavoenzyme glutathione reductase from rat liver (1975), J. Biol. Chem., 250, 5475-5480.
[Chung 1975] Chung, Y.C.; Hurlbert, R.E. Purification and properties of the glutathione reductase of Chromatium vinosum (1975), J. Bacteriol., 123, 203-211.
[Ii 1974] Ii, I.; Sakai, H. Glutathione reductase in the sea urchin egg. I. Purification and general properties (1974), Biochim. Biophys. Acta, 350, 141-150.
[Boll 1969] Boll, M. Glutathione reductase from Rhodospirillum rubrum (1969), Arch. Mikrobiol., 66, 374-388.
[Garcia-Alfonso 1993] Garcia-Alfonso, C.; Martinez-Galisteo, E.; Llobell, A.; Barcena, J.A.; Lopez-Barea, J. Horse-liver glutathione reductase: purification and characterization (1993), Int. J. Biochem., 25, 61-68.
[Serrano 1993] Serrano, A.; Llobell, A. Occurrence of two isoforms of glutathione reductase in the green alga Chlamydomonas reinhardtii (1993), Planta, 190, 199-205.
[Bohme 2000] Bohme, C.C.; Arscott, L.D.; Becker, K.; Schirmer, R.H.; Williams, C.H., Jr. Kinetic characterization of glutathione reductase from the malarial parasite Plasmodium falciparum. Comparison with the human enzyme (2000), J. Biol. Chem., 275, 37317-37323.
[Cunningham 1994] Cunningham, M.L.; Zvelebil, M.J.J.M.; Fairlamb, A.H. Mechanism of inhibition of trypanothione reductase and glutathione reductase by trivalent organic arsenicals (1994), Eur. J. Biochem., 221, 285-295.
[Nordhoff 1997] Nordhoff, A.; Tziatzios, C.; van den Broek, J.A.; Schott, M.K.; Kalbitzer, H.R.; Becker, K.; Schubert, D.; Schirmer, R.H. Denaturation and reactivation of dimeric human glutathione reductase--an assay for folding inhibitors (1997), Eur. J. Biochem., 245, 273-282.
[Levron 2000] Levron, B.; Burgot, G.; Burgot, J.L. On the reduction of dithiolethiones and dithiolylium ions by NADPH and glutathione reductase (2000), Arch. Biochem. Biophys., 382, 189-194.
[Takeda 1993] Takeda, T.; Ishikawa, T.; Shigeoka, S.; Hirayama, O.; Mitsunaga, T. Purification and characterization of glutathione reductase from Chlamydomonas reinhardtii (1993), J. Gen. Microbiol., 139, 2233-2238.
[Pandey 1997] Pandey, A.; Iyengar, L.; Katiyar, S.S. Modification of an essential amino group of glutathione reductase from yeast by pyridoxal 5'-phosphate (1997), J. Enzyme Inhib., 12, 143-154.
[Jiang 1999] Jiang, F.; Mannervik, B. Optimized heterologous expression of glutathione reductase from cyanobacterium Anabaena PCC 7120 and characterization of the recombinant protein (1999), Protein Expr. Purif., 15, 92-98.
[Francescutti 1996] Francescutti, D.; Baldwin, J.; Lee, L.; Mutus, B. Peroxynitrite modification of glutathione reductase: modeling studies and kinetic evidence suggest the modification of tyrosines at the glutathione disulfide binding site (1996), Protein Eng., 9, 189-194.
[Iio 1993] Iio, M.; Kawaguchi, H.; Sakota, Y.; Otonari, J.; Nitahara, H. Effects of polyphenols, including flavonoids, on glutathione S-transferase and glutathione reductase (1993), Biosci. Biotechnol. Biochem., 57, 1678-1680.
[Danielson 1999] Danielson, U.H.; Jiang, F.; Hansson, L.O.; Mannervik, B. Probing the kinetic mechanism and coenzyme specificity of glutathione reductase from the Cyanobacterium Anabaena PCC 7120 by redesign of the pyridine-nucleotide-binding site (1999), Biochemistry, 38, 9254-9263.
[Lascano 2001] Lascano, H.R.; Casano, L.M.; Melchiorre, M.N.; Trippi, V.S. Biochemical and molecular characterisation of wheat chloroplastic glutathione reductase (2001), Biol. Plant., 44, 509-516.
[Krauth-Siegel 1989] Krauth-Siegel, R.L.; Jockers-Scheruebl, M.C.; Becker, K.; Schirmer, R.H. NADPH-dependent disulphide reductases (1989), Biochem. Soc. Trans., 17, 315-317.
[Gallwitz 1999] Gallwitz, H.; Bonse, S.; Martinez-Cruz, A.; Schlichting, I.; Schumacher, K.; Krauth-Siegel, R.L. Ajoene is an inhibitor and subversive substrate of human glutathione reductase and Trypanosoma cruzi trypanothione reductase: crystallographic, kinetic, and spectroscopic studies (1999), J. Med. Chem., 42, 364-372.
[Carlberg 1985b] Carlberg, I.C.; Sahlman, L.; Mannervik, B. The effect of 2,4,6-trinitrobenzenesulfonate on mercuric reductase, glutathione reductase and lipoamide dehydrogenase (1985), FEBS Lett., 180, 102-106.
[Erat 2005a] Erat, M.; Demir, H.; Sakiroglu, H. Purification of glutathione reductase from chicken liver and investigation of kinetic properties (2005), Appl. Biochem. Biotechnol., 125, 127-138.
[Landino 2004] Landino, L.M.; Moynihan, K.L.; Todd, J.V.; Kennett, K.L. Modulation of the redox state of tubulin by the glutathione/glutaredoxin reductase system (2004), Biochem. Biophys. Res. Commun., 314, 555-560.
[Bjoerkhem-Bergman 2002] Bjoerkhem-Bergman, L.; Jonsson, K.; Eriksson, L.C.; Olsson, J.M.; Lehmann, S.; Paul, C.; Bjornstedt, M. Drug-resistant human lung cancer cells are more sensitive to selenium cytotoxicity. Effects on thioredoxin reductase and glutathione reductase (2002), Biochem. Pharmacol., 63, 1875-1884.
[Williams 2004] Williams, A.C.; Ford, W.C. Functional significance of the pentose phosphate pathway and glutathione reductase in the antioxidant defenses of human sperm (2004), Biol. Reprod., 71, 1309-1316.
[Knapp 2004] Knapp, K.G.; Swartz, J.R. Cell-free production of active E. coli thioredoxin reductase and glutathione reductase (2004), FEBS Lett., 559, 66-70.
[Fujii 2002] Fujii, T.; Endo, T.; Fujii, J.; Taniguchi, N. Differential expression of glutathione reductase and cytosolic glutathione peroxidase, GPX1, in developing rat lungs and kidneys (2002), Free Radic. Res., 36, 1041-1049.
[Savvides 2002] Savvides, S.N.; Scheiwein, M.; Bohme, C.C.; Arteel, G.E.; Karplus, P.A.; Becker, K.; Schirmer, R.H. Crystal structure of the antioxidant enzyme glutathione reductase inactivated by peroxynitrite (2002), J. Biol. Chem., 277, 2779-2784.
[Erat 2005b] Erat, M.; Sakiroglu, H.; Ciftci, M. Effects of some antibiotics on glutathione reductase activities from human erythrocytes in vitro and from rat erythrocytes in vivo (2005), J. Enzyme Inhib. Med. Chem., 20, 69-74.
[Dringen 2002] Dringen, R.; Gutterer, J.M. Glutathione reductase from bovine brain (2002), Methods Enzymol., 348, 281-288.
[Chew 2003] Chew, O.; Rudhe, C.; Glaser, E.; Whelan, J. Characterization of the targeting signal of dual-targeted pea glutathione reductase (2003), Plant Mol. Biol., 53, 341-356.
[Erat 2003] Erat, M.; Sakiroglu, H.; Ciftci, M. Purification and characterization of glutathione reductase from bovine erythrocytes (2003), Prep. Biochem. Biotechnol., 33, 283-300.
[Nagaoka 2004] Nagaoka, Y.; Iuchi, Y.; Ikeda, Y.; Fujii, J. Glutathione reductase is expressed at high levels in pancreatic islet cells (2004), Redox Rep., 9, 321-324.
[Henderson 1991] Henderson, G.B.; Murgolo, N.J.; Kuriyan, J.; Osapay, K.; Kominos, D.; Berry, A.; Scrutton, N.S.; Hinchliffe, N.W.; Perham, R.N.; Cerami, A. Engineering the substrate specificity of glutathione reductase toward that of trypanothione reduction (1991), Proc. Natl. Acad. Sci. USA, 88, 8769-8773.
[Rice 2005] Rice, K.P.; Penketh, P.G.; Shyam, K.; Sartorelli, A.C. Differential inhibition of cellular glutathione reductase activity by isocyanates generated from the antitumor prodrugs Cloretazine and BCNU (2005), Biochem. Pharmacol., 69, 1463-1472.
[Pivetta 2006] Pivetta, L.A.; Dafre, A.L.; Zeni, G.; Rocha, J.B.; Farina, M. Acetaldehyde does not inhibit glutathione peroxidase and glutathione reductase from mouse liver in vitro (2006), Chem. Biol. Interact., 159, 196-204.
[Rachdan 2005] Rachdan, D.; Lou, M.F.; Harding, J.J. Glutathione reductase from human cataract lenses can be revived by reducing agents and by a molecular chaperone, alpha-crystallin (2005), Curr. Eye Res., 30, 919-925.
[Erat 2006] Erat, M.; Ciftci, M. Effect of melatonin on enzyme activities of glutathione reductase from human erythrocytes in vitro and from rat erythrocytes in vivo (2006), Eur. J. Pharmacol., 537, 59-63.
[Erat 2007] Erat, M.; Ciftci, M.; Gumustekin, K.; Gul, M. Effects of nicotine and vitamin E on glutathione reductase activity in some rat tissues in vivo and in vitro (2007), Eur. J. Pharmacol., 554, 92-97.
[Witte 2005] Witte, A.B.; Anestal, K.; Jerremalm, E.; Ehrsson, H.; Arner, E.S. Inhibition of thioredoxin reductase but not of glutathione reductase by the major classes of alkylating and platinum-containing anticancer compounds (2005), Free Radic. Biol. Med., 39, 696-703.
[Sahoo 2006] Sahoo, R.; Dutta, T.; Das, A.; Sinha Ray, S.; Sengupta, R.; Ghosh, S. Effect of nitrosative stress on Schizosaccharomyces pombe: inactivation of glutathione reductase by peroxynitrite (2006), Free Radic. Biol. Med., 40, 625-631.
[Bauer 2006] Bauer, H.; Fritz-Wolf, K.; Winzer, A.; Kuehner, S.; Little, S.; Yardley, V.; Vezin, H.; Palfey, B.; Schirmer, R.H.; Davioud-Charvet, E. A fluoro analogue of the menadione derivative 6-[2-(3-methyl)-1,4-naphthoquinolyl]hexanoic acid is a suicide substrate of glutathione reductase. Crystal structure of the alkylated human enzyme (2006), J. Am. Chem. Soc., 128, 10784-10794.
[Deponte 2005] Deponte, M.; Urig, S.; Arscott, L.D.; Fritz-Wolf, K.; Reau, R.; Herold-Mende, C.; Koncarevic, S.; Meyer, M.; Davioud-Charvet, E.; Ballou, D.P.; Williams, C.H.; Becker, K. Mechanistic studies on a novel, highly potent gold-phosphole inhibitor of human glutathione reductase (2005), J. Biol. Chem., 280, 20628-20637.
[Willmore 2007] Willmore, W.G.; Storey, K.B. Purification and properties of glutathione reductase from liver of the anoxia-tolerant turtle, Trachemys scripta elegans (2007), Mol. Cell. Biochem., 297, 139-149.
[Romero-Puertas 2006] Romero-Puertas, M.C.; Corpas, F.J.; Sandalio, L.M.; Leterrier, M.; Rodriguez-Serrano, M.; Del Rio, L.A.; Palma, J.M. Glutathione reductase from pea leaves: Response to abiotic stress and characterization of the peroxisomal isozyme (2006), New Phytol., 170, 43-52.
[Yannarelli 2007] Yannarelli, G.G.; Fernandez-Alvarez, A.J.; Santa-Cruz, D.M.; Tomaro, M.L. Glutathione reductase activity and isoforms in leaves and roots of wheat plants subjected to cadmium stress (2007), Phytochemistry, 68, 505-512.
[Yang 2006] Yang, M.S.; Chan, H.W.; Yu, L.C. Glutathione peroxidase and glutathione reductase activities are partially responsible for determining the susceptibility of cells to oxidative stress (2006), Toxicology, 226, 126-130.
[Nagy 2007] Nagy, P.; Ashby, M.T. Kinetics and mechanism of the oxidation of the glutathione dimer by hypochlorous Acid and catalytic reduction of the chloroamine product by glutathione reductase (2007), Chem. Res. Toxicol., 20, 79-87.
[Tekman 2008] Tekman, B.; Ozdemir, H.; Senturk, M.; Ciftci, M. Purification and characterization of glutathione reductase from rainbow trout (Oncorhynchus mykiss) liver and inhibition effects of metal ions on enzyme activity (2008), Comp. Biochem. Physiol. C, 148, 117-121.
[Yan 2007] Yan, H.; Harding, J.J.; Xing, K.; Lou, M.F. Revival of glutathione reductase in human cataractous and clear lens extracts by thioredoxin and thioredoxin reductase, in conjunction with alpha-crystallin or thioltransferase (2007), Curr. Eye Res., 32, 455-463.
[Koosz 2008] Koosz, Z.; Gazdag, Z.; Miklos, I.; Benko, Z.; Belagyi, J.; Antal, J.; Meleg, B.; Pesti, M. Effects of decreased specific glutathione reductase activity in a chromate-tolerant mutant of Schizosaccharomyces pombe (2008), Folia Microbiol. (Praha), 53, 308-314.
[Bishop 2007] Bishop, G.M.; Dringen, R.; Robinson, S.R. Zinc stimulates the production of toxic reactive oxygen species (ROS) and inhibits glutathione reductase in astrocytes (2007), Free Radic. Biol. Med., 42, 1222-1230.
[Scott 2008] Scott, D.; Toney, M.; Muzikar, M. Harnessing the mechanism of glutathione reductase for synthesis of active site bound metallic nanoparticles and electrical connection to electrodes (2008), J. Am. Chem. Soc., 130, 865-874.
[Tandogan 2007] Tandogan, B.; Ulusu, N.N. The inhibition kinetics of yeast glutathione reductase by some metal ions (2007), J. Enzyme Inhib. Med. Chem., 22, 489-495.
[Bulbul 2008] Bulbul, M.; Erat, M. Investigation of the effects of some sulfonamide derivatives on the activities of glucose-6-phosphate dehydrogenase, 6-phospho gluconate dehydrogenase and glutathione reductase from human erythrocytes (2008), J. Enzyme Inhib. Med. Chem., 23, 418-423.
[Prasad 2008] Prasad, C.V.; Kodliwadmath, M.V.; Kodliwadmath, G.B. Erythrocyte glutathione peroxidase, glutathione reductase activities and blood glutathione content in leprosy (2008), J. Infect., 56, 469-473.
[Friebolin 2008] Friebolin, W.; Jannack, B.; Wenzel, N.; Furrer, J.; Oeser, T.; Sanchez, C.P.; Lanzer, M.; Yardley, V.; Becker, K.; Davioud-Charvet, E. Antimalarial dual drugs based on potent inhibitors of glutathione reductase from Plasmodium falciparum (2008), J. Med. Chem., 51, 1260-1277.
[Ulusu 2007] Ulusu, N.N.; Tandogan, B. Purification and kinetic properties of glutathione reductase from bovine liver (2007), Mol. Cell. Biochem., 303, 45-51.
[Morin 2008] Morin, C.; Besset, T.; Moutet, J.C.; Fayolle, M.; Brueckner, M.; Limosin, D.; Becker, K.; Davioud-Charvet, E. The aza-analogues of 1,4-naphthoquinones are potent substrates and inhibitors of plasmodial thioredoxin and glutathione reductases and of human erythrocyte glutathione reductase (2008), Org. Biomol. Chem., 6, 2731-2742.
[Bashir 2007] Bashir, K.; Nagasaka, S.; Itai, R.N.; Kobayashi, T.; Takahashi, M.; Nakanishi, H.; Mori, S.; Nishizawa, N.K. Expression and enzyme activity of glutathione reductase is upregulated by Fe-deficiency in graminaceous plants (2007), Plant Mol. Biol., 65, 277-284.
[Angelucci 2008] Angelucci, F.; Miele, A.E.; Boumis, G.; Dimastrogiovanni, D.; Brunori, M.; Bellelli, A. Glutathione reductase and thioredoxin reductase at the crossroad: the structure of Schistosoma mansoni thioredoxin glutathione reductase (2008), Proteins, 72, 936-945.
[Gunaratnam 2008] Gunaratnam, M.; Grant, M.H. Cr(VI) inhibits DNA, RNA and protein syntheses in hepatocytes: involvement of glutathione reductase, reduced glutathione and DT-diaphorase (2008), Toxicol. In Vitro, 22, 879-886.
[Lalaouni 2007] Lalaouni, A.; Henderson, C.; Kupper, C.; Grant, M.H. The interaction of chromium (VI) with macrophages: depletion of glutathione and inhibition of glutathione reductase (2007), Toxicology, 236, 76-81.
[Arning 2008] Arning, J.; Dringen, R.; Schmidt, M.; Thiessen, A.; Stolte, S.; Matzke, M.; Bottin-Weber, U.; Caesar-Geertz, B.; Jastorff, B.; Ranke, J. Structure-activity relationships for the impact of selected isothiazol-3-one biocides on glutathione metabolism and glutathione reductase of the human liver cell line Hep G2 (2008), Toxicology, 246, 203-212.
[Erat 2008] Erat, M.; Ozturk, L.; Casano, L.M.; Demir, Y. Effect of polyamines on glutathione reductase activity in spinach (2008), Z. Naturforsch. C, 63, 260-266.
[Burritt 2008] Burritt, D.J. The polycyclic aromatic hydrocarbon phenanthrene causes oxidative stress and alters polyamine metabolism in the aquatic liverwort Riccia fluitans L (2008), Plant Cell Environ., 31, 1416-1431.
[Park 2009] Park, U.H.; Han, H.S.; Um, E.; An, X.H.; Kim, E.J.; Um, S.J. Redox regulation of transcriptional activity of retinoic acid receptor by thioredoxin glutathione reductase (TGR) (2009), Biochem. Biophys. Res. Commun., 390, 241-246.
[Sentuerk 2008] Sentuerk, M.; Guelcin, I.; Ciftci, M.; Kuefrevioglu, O.I. Dantrolene inhibits human erythrocyte glutathione reductase (2008), Biol. Pharm. Bull., 31, 2036-2039.
[Sentuerk 2009] Sentuerk, M.; Talaz, O.; Ekinci, D.; Cavdar, H.; Kuefrevio?lu, O.I. In vitro inhibition of human erythrocyte glutathione reductase by some new organic nitrates (2009), Bioorg. Med. Chem. Lett., 19, 3661-3663.
[Cardoso 2008] Cardoso, L.; Ferreira, S.; Hermes-Lima, M. Reductive inactivation of yeast glutathione reductase by Fe(II) and NADPH (2008), Comp. Biochem. Physiol. A, 151, 313-321.
[Tarrio 2008] Tarrio, N.; Garcia-Leiro, A.; Cerdan, M.E.; Gonzalez-Siso, M.I. The role of glutathione reductase in the interplay between oxidative stress response and turnover of cytosolic NADPH in Kluyveromyces lactis (2008), FEMS Yeast Res., 8, 597-606.
[Chen 2009] Chen, C.J.; Huang, C.Y.; Huang, J.K.; Lin, C.Y.; Lin, C.T. Cloning, expression, and purification of a functional glutathione reductase from sweet potato (Ipomoea batatas [L.] Lam): Kinetic studies and characterization (2009), J. Agric. Food Chem., 57, 4403-4408.
[Senturk 2008] Senturk, M.; Kufrevioglu, O.I.; Ciftci, M. Effects of some antibiotics on human erythrocyte glutathione reductase: an in vitro study (2008), J. Enzyme Inhib. Med. Chem., 23, 144-148.
[Senturk 2009] Senturk, M.; Irfan Kufrevioglu, O.; Ciftci, M. Effects of some analgesic anaesthetic drugs on human erythrocyte glutathione reductase: an in vitro study (2009), J. Enzyme Inhib. Med. Chem., 24, 420-424.
[Abd Ellah 2008] Abd Ellah, M.R.; Okada, K.; Goryo, M.; Kobayashi, S.; Oishi, A.; Yasuda, J. Total glutathione and glutathione reductase in bovine erythrocytes and liver biopsy (2008), J. Vet. Med. Sci., 70, 861-864.
[Franco 2008] Franco, J.L.; Posser, T.; Mattos, J.J.; Sanchez-Chardi, A.; Trevisan, R.; Oliveira, C.S.; Carvalho, P.S.; Leal, R.B.; Marques, M.R.; Bainy, A.C.; Dafre, A.L. Biochemical alterations in juvenile carp (Cyprinus carpio) exposed to zinc: glutathione reductase as a target (2008), Mar. Environ. Res., 66, 88-89.
[Rousar 2010] Rousar, T.; Parik, P.; Kucera, O.; Bartos, M.; Cervinkova, Z. Glutathione reductase is inhibited by acetaminophen-glutathione conjugate in vitro (2010), Physiol. Res., 59, 225-232.
[Hünken 2008] Hünken, M.; Harder, J.; Kirst, G.O. Epiphytic bacteria on the Antarctic ice diatom Amphiprora kufferathii Manguin cleave hydrogen peroxide produced during algal photosynthesis (2008), Plant Biol., 10, 519-526.
[Kertulis-Tartar 2009] Kertulis-Tartar, G.M.; Rathinasabapathi, B.; Ma, L.Q. Characterization of glutathione reductase and catalase in the fronds of two Pteris ferns upon arsenic exposure (2009), Plant Physiol. Biochem., 47, 960-965.
[Marty 2009] Marty, L.; Siala, W.; Schwarzlaender, M.; Fricker, M.D.; Wirtz, M.; Sweetlove, L.J.; Meyer, Y.; Meyer, A.J.; Reichheld, J.P.; Hell, R. The NADPH-dependent thioredoxin system constitutes a functional backup for cytosolic glutathione reductase in Arabidopsis (2009), Proc. Natl. Acad. Sci. USA, 106, 9109-9114.
[Tandogan 2010a] Tandogan, B.; Ulusu, N.N. Purification and kinetics of bovine kidney cortex glutathione reductase (2010), Protein Pept. Lett., 17, 667-674.
[Arias 2010] Arias, D.G.; Marquez, V.E.; Beccaria, A.J.; Guerrero, S.A.; Iglesias, A.A. Purification and characterization of a glutathione reductase from Phaeodactylum tricornutum (2010), Protist, 161, 91-101.
[Zhao 2009a] Zhao, Y.; Seefeldt, T.; Chen, W.; Wang, X.; Matthees, D.; Hu, Y.; Guan, X. Effects of glutathione reductase inhibition on cellular thiol redox state and related systems (2009), Arch. Biochem. Biophys., 485, 56-62.
[Grellier 2010] Grellier, P.; Maroziene, A.; Nivinskas, H.; Sarlauskas, J.; Aliverti, A.; Cenas, N. Antiplasmodial activity of quinones: roles of aziridinyl substituents and the inhibition of Plasmodium falciparum glutathione reductase (2010), Arch. Biochem. Biophys., 494, 32-39.
[Li 2010] Li, S.; Zhang, J.; Li, J.; Chen, D.; Matteucci, M.; Curd, J.; Duan, J.X. Inhibition of both thioredoxin reductase and glutathione reductase may contribute to the anticancer mechanism of TH-302 (2010), Biol. Trace Elem. Res., 136, 294-301.
[Zhao 2009b] Zhao, Y.; Seefeldt, T.; Chen, W.; Carlson, L.; Stoebner, A.; Hanson, S.; Foll, R.; Matthees, D.P.; Palakurthi, S.; Guan, X. Increase in thiol oxidative stress via glutathione reductase inhibition as a novel approach to enhance cancer sensitivity to X-ray irradiation (2009), Free Radic. Biol. Med., 47, 176-183.
[Tandogan 2010b] Tandogan, B.; Ulusu, N.N. Inhibition of purified bovine liver glutathione reductase with some metal ions (2010), J. Enzyme Inhib. Med. Chem., 25, 68-73.
[Liu 2009] Liu, X.; Sturla, S.J. Profiling patterns of glutathione reductase inhibition by the natural product illudin S and its acylfulvene analogues (2009), Mol. Biosyst., 5, 1013-1024.
[Can 2010] Can, B.; Kulaksiz Erkmen, G.; Dalmizrak, O.; Ogus, I.H.; Ozer, N. Purification and characterisation of rat kidney glutathione reductase (2010), Protein J., 29, 250-256.
[Tandogan 2011] Tandogan, B.; Guevenc, A.; Calis, I.; Ulusu, N.N. In vitro effects of compounds isolated from Sideritis brevibracteata on bovine kidney cortex glutathione reductase (2011), Acta Biochim. Pol., 58, 471-475.
[Al-Senaidy 2010] Al-Senaidy, A. Purification and characterization of glutathione reductase from camel (Camelus dromedaries) erythrocytes (2010), Eur. J. Sci. Res., 48, 142-154.
[Yan 2013] Yan, J.; Ralston, M.M.; Meng, X.; Bongiovanni, K.D.; Jones, A.L.; Benndorf, R.; Nelin, L.D.; Joshua Frazier, W.; Rogers, L.K.; Smith, C.V.; Liu, Y. Glutathione reductase is essential for host defense against bacterial infection (2013), Free Radic. Biol. Med., 61C, 320-332.
[Karaman 2012] Karaman, M.; Akkemik, E.; Budak, H.; Ciftci, M. In vitro effects of some drugs on human erythrocyte glutathione reductase (2012), J. Enzyme Inhib. Med. Chem., 27, 18-23.
[Ekinci 2013] Ekinci, D.; Sentuerk, M. Assesment of metal inhibition of antioxidant enzyme glutathione reductase from rainbow trout liver (2013), J. Enzyme Inhib. Med. Chem., 28, 11-15.
[Kedrowski 2014] Kedrowski, B.L.; Gutow, J.H.; Stock, G.; Smith, M.; Jordan, C.; Masterson, D.S. Glutathione reductase activity with an oxidized methylated glutathione analog (2014), J. Enzyme Inhib. Med. Chem., 29, 491-494.
[Arora 2013] Arora, K.; Ahmad, R.; Srivastava, A. Purification and characterization of glutathione reductase (E.C. 1.8.1.7) from bovine filarial worms Setaria cervi (2013), J. Parasit. Dis., 37, 94-104.
[Yadav 2013] Yadav, S.S.; Srikanth, E.; Singh, N.; Rathaur, S. Identification of GR and TrxR systems in Setaria cervi: Purification and characterization of glutathione reductase (2013), Parasitol. Int., 62, 193-198.
[Gill 2013] Gill, S.S.; Anjum, N.A.; Hasanuzzaman, M.; Gill, R.; Trivedi, D.K.; Ahmad, I.; Pereira, E.; Tuteja, N. Glutathione and glutathione reductase: a boon in disguise for plant abiotic stress defense operations (2013), Plant Physiol. Biochem., 70, 204-212.
[Tandogan 2010c] Tandogan, B.; Ulusu, N.N. Comparative in vitro effects of some metal ions on bovine kidney cortex glutathione reductase (2010), Prep. Biochem. Biotechnol., 40, 405-411.
[Zhang 2015] Zhang, X.; Quan, G.; Wang, J.; Han, H.; Chen, S.; Guo, S.; Yin, H. Functional validation of Phragmites communis glutathione reductase (PhaGR) as an essential enzyme in salt tolerance (2015), Appl. Biochem. Biotechnol., 175, 3418-3430 .
[Garnik 2016] Garnik, E.Y.; Belkov, V.I.; Tarasenko, V.I.; Korzun, M.A.; Konstantinov, Y.M. Glutathione reductase gene expression depends on chloroplast signals in Arabidopsis thaliana (2016), Biochemistry (Moscow), 81, 364-372 .
[Murakami 2014] Murakami, K.; Tsubouchi, R.; Fukayama, M.; Yoshino, M. Copper-dependent inhibition and oxidative inactivation with affinity cleavage of yeast glutathione reductase (2014), Biometals, 27, 551-558 .
[Parrilha 2014] Parrilha, G.L.; Ferraz, K.S.; Lessa, J.A.; de Oliveira, K.N.; Rodrigues, B.L.; Ramos, J.P.; Souza-Fagundes, E.M.; Ott, I.; Beraldo, H. Metal complexes with 2-acetylpyridine-N(4)-orthochlorophenylthiosemicarbazone cytotoxicity and effect on the enzymatic activity of thioredoxin reductase and glutathione reductase (2014), Eur. J. Med. Chem., 84, 537-544 .
[Ji 2015] Ji, M.; Barnwell, C.V.; Grunden, A.M. Characterization of recombinant glutathione reductase from the psychrophilic Antarctic bacterium Colwellia psychrerythraea (2015), Extremophiles, 19, 863-874 .
[Adem 2016] Adem, S.; Ciftci, M. Purification and Characterization of glucose 6-phosphate dehydrogenase, 6-phosphogluconate dehydrogenase, and glutathione reductase from rat heart and inhibition effects of furosemide, digoxin, and dopamine on the enzymes aActivities (2016), J. Biochem. Mol. Toxicol., 30, 295-301 .
[Dawson 2017] Dawson, N.J.; Storey, K.B. Passive regeneration of glutathione Glutathione reductase regulation from the freeze-tolerant North American wood frog, Rana sylvatica (2017), J. Exp. Biol., 220, 3162-3171 .
[Couto 2013] Couto, N.; Malys, N.; Gaskell, S.J.; Barber, J. Partition and turnover of glutathione reductase from Saccharomyces cerevisiae a proteomic approach (2013), J. Proteome Res., 12, 2885-2894 .
[Horn 2018] Horn, T.; Bettray, W.; Slusarenko, A.; Gruhlke, M. S-Allylmercaptoglutathione is a substrate for glutathione reductase (E.C. 1.8.1.7) from yeast (Saccharomyces cerevisiae) (2018), Antioxidants (Basel), 7, 86 .
[Harasgama 2020] Harasgama, J.C.; Kasthuriarachchi, T.D.W.; Kwon, H.; Wan, Q.; Lee, J. Molecular and functional characterization of a mitochondrial glutathione reductase homolog from redlip mullet (Liza haematocheila) Disclosing its antioxidant properties in the fish immune response mechanism (2020), Dev. Comp. Immunol., 113, 103785 .
[VuThi 2019] VuThi, H.; Jang, S.H.; Lee, C. Cloning and characterization of a thermostable glutathione reductase from a psychrophilic Arctic bacterium Sphingomonas sp. (2019), FEMS Microbiol. Lett., 366, fnz218 .
[Wang 2020] Wang, Y.; Wang, Q.; Hou, Y. A new cold-adapted and salt-tolerant glutathione reductase from antarctic psychrophilic bacterium Psychrobacter sp. and its resistance to oxidation (2020), Int. J. Mol. Sci., 21, 420 .